Causal activity model. Organism: Danio rerio.

1. activity of cpsf6 [PMID 32330562]
   occurs in: paraspeckles [PMID 32330562]

Gene products: cpsf6

Model: enabled by cpsf6 Drer